BAG3 in the cell-type-specific vulnerability to tau hyperphosphorylation after traumatic brain injury
BAG3 in traumatic brain injury: A cell-type-specific modulator of tau hyperphosphorylation. Nicholas Sweeney, et al. Neural Regen Res. 2026 Jun;21(6). PMC13211815, F1

Role of BAG3 in the cell-type-specific vulnerability to tau hyperphosphorylation after traumatic brain injury.Schematic diagram indicating the role of BAG3 in tau hyperphosphorylation, autophagy-lysosome pathway dysfunction, gliosis, and synaptic dysfunction after TBI. Created with BioRender.com. ALP: Autophagy-lysosome pathway; BAG3: BCL2-associated anthanogene 3; CTSD: cathepsin D; LAMP1: lysosomal associated membrane protein 1; OLG: oligodendrocyte; p62: SQSTM1

Candidate Homo sapiens genes, from OCR of the figure and alias matching: BAG3, CTSD, LAMP1
